Nitrogen Dioxide
Mus musculus, Comparative Toxicogenomics Database, MeSH D009585

Nitrogen Dioxide results in increased expression of mRNA:
- Ccl11, Ccl2, Ccl3, Cxcl2, Hmox1, Nos2 (PMID 10715624)

Nitrogen Dioxide results in increased expression of protein:
- Ccl2, Cxcl2 (PMID 11498801)
- Il13, Il4 (PMID 28935613)

Nitrogen Dioxide results in decreased expression of protein:
- Ccnd1, Pcna (PMID 12600834)
- Ifng (PMID 28935613)

Nitrogen Dioxide results in decreased expression of mRNA:
- Ccnd1 (PMID 12600834)
- Hmox1 (PMID 20197249)

Nitrogen Dioxide results in decreased methylation of promoter:
- Il13, Il4 (PMID 28935613)

Nitrogen Dioxide results in decreased activity of protein:
- E2f2 (PMID 12600834)

Nitrogen Dioxide results in decreased phosphorylation of protein:
- Rb1 (PMID 12600834)

Interactions in context:
- [Particulate Matter co-treated with Sulfur Dioxide co-treated with Nitrogen Dioxide] results in increased expression of BAX protein (PMID 27521637)
- CAT protein inhibits the reaction [Nitrogen Dioxide results in decreased expression of CCND1 mRNA] (PMID 12600834)
- [Particulate Matter co-treated with Sulfur Dioxide co-treated with Nitrogen Dioxide] results in increased expression of DNM1L protein (PMID 27521637)
- [Particulate Matter co-treated with Sulfur Dioxide co-treated with Nitrogen Dioxide] results in increased expression of EDN1 protein (PMID 30090456)
- [Particulate Matter co-treated with Sulfur Dioxide co-treated with Nitrogen Dioxide] results in increased expression of FIS1 protein (PMID 27521637)
- [Lipopolysaccharides co-treated with IFNG protein] results in increased abundance of Nitrogen Dioxide (PMID 22303861)
- [Nitrogen Dioxide results in decreased methylation of IL4 gene] which results in increased expression of IL4 promoter (PMID 28935613, 28935613)
- [Particulate Matter co-treated with Sulfur Dioxide co-treated with Nitrogen Dioxide] results in decreased expression of MFN1 protein (PMID 27521637)
- [Particulate Matter co-treated with Sulfur Dioxide co-treated with Nitrogen Dioxide] results in decreased expression of MFN2 protein (PMID 27521637)
- [Particulate Matter co-treated with Sulfur Dioxide co-treated with Nitrogen Dioxide] results in increased expression of MIR1249 mRNA (PMID 30090456)
- [Particulate Matter co-treated with Sulfur Dioxide co-treated with Nitrogen Dioxide] results in decreased expression of MIR185 mRNA (PMID 30090456)
- [Particulate Matter co-treated with Sulfur Dioxide co-treated with Nitrogen Dioxide] results in decreased expression of MIR1894 mRNA (PMID 30090456)
- [Particulate Matter co-treated with Sulfur Dioxide co-treated with Nitrogen Dioxide] results in decreased expression of MIR1927 mRNA (PMID 30090456)
- [Particulate Matter co-treated with Sulfur Dioxide co-treated with Nitrogen Dioxide] results in increased expression of MIR205 mRNA (PMID 30090456)
- [Particulate Matter co-treated with Sulfur Dioxide co-treated with Nitrogen Dioxide] results in decreased expression of MIR3070B mRNA (PMID 30090456)
- [Particulate Matter co-treated with Sulfur Dioxide co-treated with Nitrogen Dioxide] results in decreased expression of MIR3095 mRNA (PMID 30090456)
- [Particulate Matter co-treated with Sulfur Dioxide co-treated with Nitrogen Dioxide] results in increased expression of MIR30E mRNA (PMID 30090456)
- [Particulate Matter co-treated with Sulfur Dioxide co-treated with Nitrogen Dioxide] results in decreased expression of MIR338 mRNA (PMID 30090456)
- [Particulate Matter co-treated with Sulfur Dioxide co-treated with Nitrogen Dioxide] results in increased expression of MIR34B mRNA (PMID 30090456)
- [Particulate Matter co-treated with Sulfur Dioxide co-treated with Nitrogen Dioxide] results in decreased expression of MIR374C mRNA (PMID 30090456)
- [Particulate Matter co-treated with Sulfur Dioxide co-treated with Nitrogen Dioxide] results in decreased expression of MIR375 mRNA (PMID 30090456)
- [Particulate Matter co-treated with Sulfur Dioxide co-treated with Nitrogen Dioxide] results in decreased expression of MIR425 mRNA (PMID 30090456)
- [Particulate Matter co-treated with Sulfur Dioxide co-treated with Nitrogen Dioxide] results in increased expression of MIR434 mRNA (PMID 30090456)
- [Particulate Matter co-treated with Sulfur Dioxide co-treated with Nitrogen Dioxide] results in decreased expression of MIR450B mRNA (PMID 30090456)
- [Particulate Matter co-treated with Sulfur Dioxide co-treated with Nitrogen Dioxide] results in decreased expression of MIR500 mRNA (PMID 30090456)
- [Particulate Matter co-treated with Sulfur Dioxide co-treated with Nitrogen Dioxide] results in decreased expression of MIR504 mRNA (PMID 30090456)
- [Particulate Matter co-treated with Sulfur Dioxide co-treated with Nitrogen Dioxide] results in decreased expression of MIR674 mRNA (PMID 30090456)
- [Particulate Matter co-treated with Sulfur Dioxide co-treated with Nitrogen Dioxide] results in decreased expression of MIRLET7E mRNA (PMID 30090456)
- [Particulate Matter co-treated with Sulfur Dioxide co-treated with Nitrogen Dioxide] results in decreased expression of NOS3 protein (PMID 30090456)
- [Particulate Matter co-treated with Sulfur Dioxide co-treated with Nitrogen Dioxide] results in decreased expression of OPA1 protein (PMID 27521637)
- [Particulate Matter co-treated with Sulfur Dioxide co-treated with Nitrogen Dioxide] results in increased expression of TRP53 protein (PMID 27521637)

Effects on cell and tissue processes:
- [Particulate Matter co-treated with Sulfur Dioxide co-treated with Nitrogen Dioxide] results in increased apoptotic chromosome condensation, in Brain, Neurons (PMID 27521637)
- [Particulate Matter co-treated with Sulfur Dioxide co-treated with Nitrogen Dioxide] results in increased ATP metabolic process, in Brain (PMID 27521637)
- [[Particulate Matter co-treated with Sulfur Dioxide co-treated with Nitrogen Dioxide] results in increased ATP metabolic process] which results in decreased abundance of Adenosine Triphosphate, in Brain (PMID 27521637)
- Nitrogen Dioxide results in increased leukocyte migration involved in inflammatory response, in Lung, Eosinophils, Macrophages, Lymphocytes (PMID 28935613)
- Nitrogen Dioxide results in increased negative regulation of mitotic cell cycle, in Pulmonary Alveoli, Cell Line (PMID 12600834)
- [Particulate Matter co-treated with Sulfur Dioxide co-treated with Nitrogen Dioxide] results in increased negative regulation of multicellular organism growth, in Body Regions (PMID 27521637)
- [Particulate Matter co-treated with Sulfur Dioxide co-treated with Nitrogen Dioxide] results in increased negative regulation of organ growth, in Brain (PMID 27521637)
- [Particulate Matter co-treated with Sulfur Dioxide co-treated with Nitrogen Dioxide] results in increased positive regulation of cellular extravasation, in Brain, Leukocytes (PMID 27521637)
- Nitrogen Dioxide results in increased positive regulation of cytokine production involved in inflammatory response, in Lung (PMID 28935613)
- [Particulate Matter co-treated with Sulfur Dioxide co-treated with Nitrogen Dioxide] results in increased positive regulation of necrotic cell death, in Brain, Neurons (PMID 27521637)
- Nitrogen Dioxide results in increased T-helper 2 cell differentiation, in Lung (PMID 28935613)
